PRICKLE4 (prickle homolog 4 (Drosophila))
Signalling relations curated in SPIKE. Organism: Homo sapiens.

- Member of: PRICKLEs (family)
- Upstream: MYC activates (+) PRICKLE4 by transcription regulation. MYC putative target genes [Zeller 2006, PMID 17093053]